MNXR135560: glycine oxidase

Reaction: 2-iminoacetate = glycine
Not balanced or not checked.
EC numbers: 1.4.3.19 (glycine oxidase)

The same reaction in each source database:
- ModelSEED rxn07295 (glycine oxidase; R07463): Glycine = 2 H+ + Iminoglycine
